EC 5.4.99.48: achilleol B synthase (BRENDA)
Reaction: (3S)-2,3-epoxy-2,3-dihydrosqualene = achilleol B
Class: Isomerases > Intramolecular transferases > Transferring other groups
Synonyms: AK070534

Protein in Oryza sativa: studied in [Ito 2011]
Substrates and products in Oryza sativa: (3S)-2,3-oxidosqualene -> achilleol B (product: triterpenes produced by achilleol B synthase include achilleol B (90%), tetracyclic (5.12%) and pentacyclic scaffolds (4.37%), and unidentified triterpenes (0.51%)) [Ito 2011]
Names used in Oryza sativa: AK070534 [Ito 2011]

References:
[Ito 2011] Ito, R.; Mori, K.; Hashimoto, I.; Nakano, C.; Sato, T.; Hoshino, T. Triterpene cyclases from Oryza sativa L.: cycloartenol, parkeol and achilleol B synthases (2011), Org. Lett., 13, 2678-2681.